Reaction: Undecaprenyl-diphosphate-galactose-rhamnose-mannose-abequose (MNXM1094367) + Undecaprenyl-diphosphate-O-antigene-14x (MNXM148541) = undecaprenyl diphosphate (MNXM1364680) + Undecaprenyl-diphosphate-O-antigene-15x (MNXM148542)
Not balanced or not checked.
Compounds:
- Undecaprenyl-diphosphate-galactose-rhamnose-mannose-abequose (MNXM1094367; biggM:udcdpgalrmnmanabe)
- Undecaprenyl-diphosphate-O-antigene-14x (MNXM148541; biggM:udcdp14Oag)
- undecaprenyl diphosphate (MNXM1364680; chebi:53042), C55H92O7P2, charge 0, SMILES CC(C)=CCCC(C)=CCCC(C)=CCCC(C)=CCCC(C)=CCCC(C)=CCCC(C)=CCCC(C)=CCCC(C)=CCCC(C)=CCCC(C)=CCOP(=O)(O)OP(=O)(O)O
- Undecaprenyl-diphosphate-O-antigene-15x (MNXM148542; biggM:udcdp15Oag)

The same reaction in each source database:
- BiGG: H+ + Undecaprenyl diphosphate + Undecaprenyl-diphosphate-O-antigene-15x = Undecaprenyl-diphosphate-galactose-rhamnose-mannose-abequose + Undecaprenyl-diphosphate-O-antigene-14x

Names: O antigen polymerase 14 periplasm

Source identifiers: BiGG OAP14pp
MetaNetX MNXR102117
